Carnitine metabolism in Escherichia coli O8 (strain IAI1)

Class: Amine and polyamine metabolism

Member: Crotonobetainyl-CoA reductase, gene caiA (ECIAI1_0041), UniProt B7M0D6, EC 1.3.8.13
  4-(trimethylamino)butanoyl-CoA + oxidized [electron-transfer flavoprotein] + H(+) = crotonobetainyl-CoA + reduced [electron-transfer flavoprotein] [RHEA:51584]
  Cofactors: FAD
  Location: Cytoplasm
  Function: Catalyzes the reduction of crotonobetainyl-CoA to gamma-butyrobetainyl-CoA.
  Evidence for the pathway: by sequence model
Member: L-carnitine CoA-transferase, gene caiB (ECIAI1_0040), UniProt B7M0D5, EC 2.8.3.21
  crotonobetainyl-CoA + (R)-carnitine = crotonobetaine + (R)-carnitinyl-CoA [RHEA:28526]
  4-(trimethylamino)butanoyl-CoA + (R)-carnitine = (R)-carnitinyl-CoA + 4-(trimethylamino)butanoate [RHEA:28418]
  Location: Cytoplasm
  Evidence for the pathway: by sequence model
Member: Crotonobetaine/carnitine--CoA ligase, gene caiC (ECIAI1_0039), UniProt B7M0D4, EC 6.2.1.48
  4-(trimethylamino)butanoate + ATP + CoA = 4-(trimethylamino)butanoyl-CoA + AMP + diphosphate [RHEA:55960]
  crotonobetaine + ATP + CoA = crotonobetainyl-CoA + AMP + diphosphate [RHEA:30079]
  (R)-carnitine + ATP + CoA = (R)-carnitinyl-CoA + AMP + diphosphate [RHEA:28514]
  Evidence for the pathway: by sequence model
Member: Carnitine operon protein CaiE, gene caiE (ECIAI1_0037), UniProt B7M0D2
  Function: Overproduction of CaiE stimulates the activity of CaiB and CaiD.
  Evidence for the pathway: by sequence model
Member: L-carnitine/gamma-butyrobetaine antiporter, gene caiT (ECIAI1_0042), UniProt B7M0D7
  4-(trimethylamino)butanoate(in) + (R)-carnitine(out) = 4-(trimethylamino)butanoate(out) + (R)-carnitine(in) [RHEA:29427]
  Location: Cell inner membrane; Multi-pass membrane protein
  Evidence for the pathway: by sequence model
Member: Protein FixA, gene fixA (ECIAI1_0043), UniProt B7M0D8
  Function: Required for anaerobic carnitine reduction. May bring reductant to CaiA.
  Evidence for the pathway: by sequence model
Member: Protein FixB, gene fixB (ECIAI1_0044), UniProt B7M0D9
  Function: Required for anaerobic carnitine reduction. May bring reductant to CaiA.
  Evidence for the pathway: by sequence model
